A compound

Properties:
Formula: C6H6ClNO
Exact mass: 143.0138
Mol weight: 143.57

Reactions:
this compound + Oxygen <=> 2-Amino-5-chloromuconate 6-semialdehyde (R10521, EC 1.13.11.76)

Name of this compound: 2-Amino-5-chlorophenol
KEGG compound C20669

Cross-references:
CAS: 28443-50-7
PubChem: 172232390
